# Putative cystathionine gamma-synthase YLL058W (HSU1, YLL058W, UniProt Q12198); also called O-succinylhomoserine (thiol)-lyase

Organism: Saccharomyces cerevisiae S288C
EC: 2.5.1.47, 2.5.1.49
General function: Involved in pyridoxal phosphate binding
Specific function: O(4)-succinyl-L-homoserine + L-cysteine = L- cystathionine + succinate

## Pathways
Selenocompound metabolism (PW002472); Sulfur metabolism (PW002483); Cysteine and methionine metabolism (ec00270); Selenocompound metabolism (ec00450); Sulfur metabolism (ec00920)

## Metabolites
L-Cysteine; L-Cystathionine; Succinic acid; O-Succinyl-L-homoserine

## Gene Ontology
Function: binding; cofactor binding; pyridoxal phosphate binding; catalytic activity
Process: cellular metabolic process; cellular amino acid and derivative metabolic process; cellular amino acid metabolic process; metabolic process

## References
PMID 9169871, PMID 14562106